# AQP0
Class: ion channel
Family: Aquaporins
Genes: human MIP; mouse Mip; rat Mip

Ligands:
Hg2+ (inhibitor, non-selective; human)